Pathway figure: TGFB Family Signaling Pathways in Pluripotent and Teratocarcinoma Stem Cells’ Fate Decisions: Balancing Between Self-Renewal, Differentiation, and Cancer
Paper: TGFβ Family Signaling Pathways in Pluripotent and Teratocarcinoma Stem Cells’ Fate Decisions: Balancing Between Self-Renewal, Differentiation, and Cancer. Olga Gordeeva. Cells. 2019 Dec;8(12):1500. PMC6953027, F1
Automatic matches of the figure's words to Homo sapiens gene names (unchecked): GDF3, GDF1, NODAL, GDF9, GDF7, GDF6, HGF, BDNF, EGF, TNF, BMP2, BMP6, BMP4, BMP10, LIF, TGFB1, TGFB2, TGFB3, CRIPTO, LIFR, TRAF6, SMAD6, SMAD7, CTNNB1, JUN
Automatic matches of the figure's words to Mus musculus gene names (unchecked): Gdf3, Gdf1, Nodal, Gdf9, Gdf7, Gdf6, Hgf, Bdnf, Egf, Tnf, Bmp2, Bmp6, Bmp4, Bmp10, Lif, Tgfb1, Tgfb2, Tgfb3, Cripto, Traf6, ras, Smad6, Smad7, Ctnnb1, Jun

Caption: The transforming growth factor-β (TGFβ) family signaling pathways contribute to the context-dependent regulation of basic cellular processes though their interplay with the MEK/ERK, phosphatidylinositol 3′-kinase (PI3K)/ protein kinase B (Akt) (purple), WNT/GSK (brown), JAK/STAT (yellow), NOTCH (light blue), and NF-κB (orange) signaling pathways. TGFβ family ligands (TGFβ, Activins, Nodal, Lefties, bone morphogenic proteins (BMPs), and GDFs) bind to type I and type II transmembrane receptors and form an activated receptor complex, which phosphorylates R-Smads (Smad1-3,5,8) proteins. R-Smads-Smad4 complexes are translocated into the nucleus and directly or indirectly regulate the expression of numerous transcriptional factors that support proliferation, differentiation, the epithelial-mesenchymal transition, cell death, and survival. Smad6 and Smad7 antagonize signaling activation by binding to R-Smads and preventing their interaction with Smad4. The canonical TGFβ family signaling pathway contains two branches, TGFβ/ActivinA/Nodal/Smad2/3 (red) and BMP/GDF/Smad1/5/8 (blue), whereas non-canonical TGFβ cascades act through pathways activated by MAPKs (MKK/Jun/p38) (black). TGFβ family signaling pathways are modulated by various agonists and antagonists at different cellular levels.
